Hypothesized mechanism of action of downregulated ERBB4 in SARS-CoV-2 infected cells
Identifying potential drug targets and candidate drugs for COVID-19: biological networks and structural modeling approaches. Gurudeeban Selvaraj, et al. F1000Res. 2021;10:Chem Inf Sci-127. PMC8080978, F9

There are three possible mechanisms (1) SARS-CoV-2 an enveloped single-strand RNA virus, virions are internalized probably by receptor tyrosine kinase (EGFR) family receptor ERBB4 dependent macropinocytosis like SARS-CoV-1 (the process of macropinocytosis indicated in magenta circle). The cellular entry of SARS-CoV-2 involves binding to ERBB4 expressing AEC2 in the plasma membrane, macropinocytosis, and cathepsin based cleavage of the spike glycoproteins. The host transmembrane serine protease 2 (TMPRSS2) for spike priming and cathepsin cleaves spike glycoprotein S1 domain, permits fusion with endosomal membranes and release virions genome into the host cytoplasm; (2) Single-strand RNA translated polypeptides cleaved by the 3cLpro of SARS-CoV-2 possibly attached with mitochondrial ERBB4 and involve viral replication through MAPK signaling pathway. Then, the cell to cell spread action, the replicated SARS-CoV-2 attached to the uninfected AEC2 receptor and then restart macropinocytosis; (3) The part of S2 domain presents peptides into antigen-presenting cells (APC) to modulate host immune system through NFkB- signaling.

Candidate Homo sapiens genes, from OCR of the figure and alias matching: ERBB4, EGFR, APC, TMPRSS2
